UDP-D-galacturonate biosynthesis I (from UDP-D-glucuronate)

Organism: Arabidopsis thaliana
Source: AraCyc 15.0

Reaction steps:
1. UDP-α-D-glucuronate <=> UDP-α-D-galacturonate (EC 5.1.3.6; UDP-GLUCURONATE-4-EPIMERASE-RXN)
   enzyme: UDP-glucuronate 4-epimerase, encoded by GAE6 (AT3G23820.1); evidence: author statement, computational, PMID 15247385
   enzyme: UDP-glucuronate 4-epimerase, encoded by GAE5 (AT4G12250.1), GAE3 (AT4G00110.1), GAE2 (AT1G02000.1); evidence: computational, PMID 15247385
   enzyme: UDP-glucuronate 4-epimerase, encoded by GAE1 (AT4G30440.1); cofactors: NAD(P)+; inhibited by UDP-α-D-xylose; Km UDP-α-D-glucuronate 190 µM; evidence: experimental, PMID 15247385
   enzyme: UDP-D-glucuronate 4-epimerase, gene not recorded; inhibited by UDP-α-D-xylose, UDP, UDP-L-arabinose; Km UDP-α-D-glucuronate 720 µM; evidence: experimental, PMID 15563616
   enzyme: UDP-glucuronate 4-epimerase, encoded by AT2G45310.1; evidence: computational

Genes (6): GAE6, GAE5, GAE1, GAE3, GAE2, GAE4

Identifier: PWY-4861
Synonyms: UDP-galacturonic acid biosynthesis; UDP-GalA biosynthesis
Pathway class: UDP-sugar Biosynthesis
Part of: UDP-sugars interconversion
Linked pathways: UDP-α-D-galacturonate -> homogalacturonan biosynthesis; UDP-α-D-glucuronate -> UDP-D-xylose biosynthesis
Evidence: experimental
References: PMID 15563616, 11554483

Summary:
General Information:

Galacturonate (GalA) is a major sugar residue of plant polysaccharides and a minor component of some plant arabinogalactan proteins [PMID 8727785]. GalA is also found in various cell-surface polysaccharides of different Gram-negative and Gram-positive bacteria (for review, see [PMID 15563616]). The incorporation of GalA into those polysaccharides is performed by transfer of the GalA residue from its activated nucleotide-sugar form: UDP-α-D-galacturonate (UDP-GalA). This nucleotide sugar is formed through the conversion of UDP-α-D-glucuronate (UDP-GlcA) to UDP-GalA by a nucleotide-sugar 4-epimerase. For some plants, the UDP-α-D-glucuronate biosynthesis (from myo-inositol) leading to the formation of UDP-GlcA from myo-inositol was shown to be a major source of UDP-GalA. However, myo-inositol is not always a quantitatively important source of carbon for cell wall uronide and pentose units.
